AKT-1/PKB Signaling
Two Membrane-Associated Tyrosine Phosphatase Homologs Potentiate C. elegans AKT-1/PKB Signaling. Patrick J Hu, et al. PLoS Genet. 2006 Jul;2(7):e99. PMC1487177, F7

(A) Cell autonomous signaling in XXX. A schematic of one XXX cell is shown. EAK proteins function in parallel with AKT-1 and in the same pathway as AKT-2 to promote nondauer development by potentiating DAF-9/CYP27A1 function either directly or indirectly. DAF-9/CYP27A1 synthesizes 3-keto-7(5α)-cholestenoic acid, a ligand that promotes reproductive development by inhibiting the nuclear hormone receptor DAF-12 []. DAF-16/FoxO is denoted with dashed lines, since DAF-16A does not appear to be expressed in XXX. It is not known whether other DAF-16/FoxO isoforms or DAF-2/InsR are expressed in XXX.(B) Nonautonomous signaling from XXX. A schematic of the anterior portion of an animal is shown with the head pointing left. The pharynx is also shown. XXX cells are denoted by red ovals, and DAF-16/FoxO-expressing cells are denoted by green ovals. EAK proteins in the XXX cells generate signals that regulate the synthesis or secretion of a hormone that inhibits DAF-16/FoxO function in other cells.

Automatic matches of the figure's words to Caenorhabditis elegans gene names (unchecked): daf-28, aap-1, age-1, daf-2, sdf-9, eak-4, pdk-1, daf-18, eak-6, akt-1, akt-2
Automatic matches of the figure's words to Homo sapiens gene names (unchecked): INSR, PDK1, PTEN, AKT1, AKT2
Automatic matches of the figure's words to Mus musculus gene names (unchecked): Insr, Pdk1, Pten, Akt1, Akt2
